SynGO synapse annotation of Ap2a1
GO-CAM causal activity model. Organism: Mus musculus.
Rationale: Figure 3: In hippocampal neurons from AP-2u (gene Ap2m1) knockout mice, the ablated expression of the AP-2 complex was shown to result in defective endocytosis of VGLUT1-labeled synaptic vesicles (SV). While no comparable data is available for the alpha-adaptin subunits of the clathrin adaptor AP-2, it has been shown that; - AP2A is involved in SV endocytosis in C.elegans (PMID:23482940) and Drosophila (PMID:9118220) - AP2A1 and AP2A2 are both abundant in mammalian synaptic vesicles (PMID:33376223) Taken together, we here annotate AP2A1 as involved in synaptic vesicle endocytosis. Experimental description: Result text; "We conditionally ablated AP-2 expression by tamoxifen induction of Cre recombinase in hippocampal neurons from Ap2m1lox/lox mice crossed with"
Gene products: Ap2a1

Annotated activities:
1. activity of Ap2a1 [author statement without traceable support, cell-based assay, genetically encoded fluorescent electrophysiology assay, knockout: PMID 35014951]
   part of: synaptic vesicle endocytosis [PMID 35014951]